RHEA:19321: dimethylaniline-N-oxide aldolase

Enzyme classification: EC 4.1.2.24, dimethylaniline-N-oxide aldolase
Equation: N,N-dimethylaniline N-oxide = N-methylaniline + formaldehyde
Left side:
- N,N-dimethylaniline N-oxide: CHEBI:17735; formula C8H11NO, charge 0; SMILES C[N+](C)([O-])c1ccccc1
Right side:
- N-methylaniline: CHEBI:15733; formula C7H9N, charge 0; SMILES CNc1ccccc1
- formaldehyde: CHEBI:16842; formula CH2O, charge 0; SMILES C=O
Reaction SMILES (left to right): CN(C)(=O)C1=CC=CC=C1>>CNC1=CC=CC=C1.[H]C([H])=O
Status: approved, chemically balanced.
Gene Ontology function: GO:0047864 dimethylaniline-N-oxide aldolase activity
Cross-references: MetaCyc DIMETHYLANILINE-N-OXIDE-ALDOLASE-RXN; KEGG R03345

Literature: PMID:5961882
